geranyl-pyrophosphate---olivetolic acid geranyltransferase
EC 2.5.1.102
Class: Transferases > Transferring alkyl or aryl groups, other than methyl groups > Transferring alkyl or aryl groups, other than methyl groups (only sub-subclass identified to date)
Systematic name: geranyl-diphosphate:olivetolate geranyltransferase
Also called: GOT (ambiguous)

## Reaction
* geranyl diphosphate + 2,4-dihydroxy-6-pentylbenzoate = diphosphate + cannabigerolate

## Reactions in KEGG
* Geranyl diphosphate + 2,4-Dihydroxy-6-pentylbenzoate <=> Diphosphate + Cannabigerolate (R10176)

## Substrates
* geranyl diphosphate; 2,4-dihydroxy-6-pentylbenzoate

## Products
* diphosphate; cannabigerolate

## Pathways
* Biosynthesis of various plant secondary metabolites (map00999)
* Metabolic pathways (map01100)
* Biosynthesis of secondary metabolites (map01110)

## Comment
* Part of the cannabinoids biosynthetic pathway of the plant Cannabis sativa. The enzyme can also use neryl diphosphate as substrate, forming cannabinerolate.

## Orthologs
* geranyl-pyrophosphate---olivetolic acid geranyltransferase (PT4, K27602)

## History
* EC 2.5.1.102 created 2012

## References
* Fellermeier M and Zenk MH. Prenylation of olivetolate by a hemp transferase yields cannabigerolic acid, the  precursor of tetrahydrocannabinol. FEBS Lett 427:283-5 (1998) PMID:9607329
